MNXR165388: acyl-homoserine-lactone synthase

Reaction: a fatty acyl-[ACP] + S-adenosyl-L-methionine = holo-[ACP] + S-methyl-5'-thioadenosine + an N-acyl-L-homoserine lactone
Not balanced or not checked.
Compounds:
- a fatty acyl-[ACP] (MNXM1090837; rheaG:14125)
- S-adenosyl-L-methionine (MNXM1363767; chebi:59789), C15H23N6O5S, charge 1, SMILES C[S+](CC[C@H]([NH3+])C(=O)[O-])C[C@H]1O[C@@H](N2C=NC3=C2N=CN=C3N)[C@H](O)[C@@H]1O
- holo-[ACP] (MNXM1091285; rheaG:9685)
- S-methyl-5'-thioadenosine (MNXM1101977; chebi:17509), C11H15N5O3S, charge 0, SMILES CSC[C@H]1O[C@@H](N2C=NC3=C2N=CN=C3N)[C@H](O)[C@@H]1O
- an N-acyl-L-homoserine lactone (MNXM4056; chebi:55474), C5H6NO3*, charge 0, SMILES [*]C(=O)N[C@H]1CCOC1=O
EC numbers: 2.3.1.184 (acyl-homoserine-lactone synthase)

The same reaction in each source database:
- Rhea 10096: a fatty acyl-[ACP] + S-adenosyl-L-methionine = an N-acyl-L-homoserine lactone + S-methyl-5'-thioadenosine + holo-[ACP] + H(+)
